Pathway: lipopolysaccharide biosynthesis
Organism: Yersinia pestis (strain Pestoides F)

Class: Bacterial outer membrane biogenesis

Member: Bifunctional polymyxin resistance protein ArnA, gene arnA (YPDSF_0730), UniProt A4TIM4, EC 2.1.2.13, 1.1.1.305
  UDP-alpha-D-glucuronate + NAD(+) = UDP-beta-L-threo-pentopyranos-4-ulose + CO2 + NADH [RHEA:24702]
  UDP-4-amino-4-deoxy-beta-L-arabinose + (6R)-10-formyltetrahydrofolate = UDP-4-deoxy-4-formamido-beta-L-arabinose + (6S)-5,6,7,8-tetrahydrofolate + H(+) [RHEA:24706]
  Function: Bifunctional enzyme that catalyzes the oxidative decarboxylation of UDP-glucuronic acid (UDP-GlcUA) to UDP-4-keto-arabinose (UDP-Ara4O) and the addition of a formyl group to UDP-4-amino-4-deoxy-L-arabinose (UDP-L-Ara4N) to form UDP-L-4-formamido-arabinose (UDP-L-Ara4FN). The modified arabinose is attached to lipid A and is required for resistance to polymyxin and cationic antimicrobial peptides.
  Evidence for the pathway: by sequence model
Member: UDP-4-amino-4-deoxy-L-arabinose--oxoglutarate aminotransferase, gene arnB (YPDSF_0728), UniProt A4TIM2, EC 2.6.1.87
  UDP-4-amino-4-deoxy-beta-L-arabinose + 2-oxoglutarate = UDP-beta-L-threo-pentopyranos-4-ulose + L-glutamate [RHEA:24710]
  Cofactors: pyridoxal 5'-phosphate
  Evidence for the pathway: by sequence model
Member: Undecaprenyl-phosphate 4-deoxy-4-formamido-L-arabinose transferase, gene arnC (YPDSF_0729), UniProt A4TIM3, EC 2.4.2.53
  UDP-4-deoxy-4-formamido-beta-L-arabinose + di-trans,octa-cis-undecaprenyl phosphate = 4-deoxy-4-formamido-alpha-L-arabinopyranosyl di-trans,octa-cis-undecaprenyl phosphate + UDP [RHEA:27722]
  Location: Cell inner membrane; Multi-pass membrane protein
  Function: Catalyzes the transfer of 4-deoxy-4-formamido-L-arabinose from UDP to undecaprenyl phosphate. The modified arabinose is attached to lipid A and is required for resistance to polymyxin and cationic antimicrobial peptides.
  Evidence for the pathway: by sequence model
Member: Probable 4-deoxy-4-formamido-L-arabinose-phosphoundecaprenol deformylase ArnD, gene arnD (YPDSF_0731), UniProt A4TIM5, EC 3.5.1.n3
  4-deoxy-4-formamido-alpha-L-arabinopyranosyl di-trans,octa-cis-undecaprenyl phosphate + H2O = 4-amino-4-deoxy-alpha-L-arabinopyranosyl di-trans,octa-cis-undecaprenyl phosphate + formate [RHEA:27734]
  Evidence for the pathway: by sequence model
Member: Probable 4-amino-4-deoxy-L-arabinose-phosphoundecaprenol flippase subunit ArnE, gene arnE (YPDSF_0733), UniProt A4TIM7
  Location: Cell inner membrane; Multi-pass membrane protein
  Function: Translocates 4-amino-4-deoxy-L-arabinose-phosphoundecaprenol (alpha-L-Ara4N-phosphoundecaprenol) from the cytoplasmic to the periplasmic side of the inner membrane.
  Evidence for the pathway: by sequence model
Member: Probable 4-amino-4-deoxy-L-arabinose-phosphoundecaprenol flippase subunit ArnF, gene arnF (YPDSF_0734), UniProt A4TIM8
  Location: Cell inner membrane; Multi-pass membrane protein
  Function: Translocates 4-amino-4-deoxy-L-arabinose-phosphoundecaprenol (alpha-L-Ara4N-phosphoundecaprenol) from the cytoplasmic to the periplasmic side of the inner membrane.
  Evidence for the pathway: by sequence model
Member: 2-dehydro-3-deoxyphosphooctonate aldolase, gene kdsA (YPDSF_1097), UniProt A4TJN3, EC 2.5.1.55
  D-arabinose 5-phosphate + phosphoenolpyruvate + H2O = 3-deoxy-alpha-D-manno-2-octulosonate-8-phosphate + phosphate [RHEA:14053]
  Location: Cytoplasm
  Evidence for the pathway: by sequence model
Member: 3-deoxy-manno-octulosonate cytidylyltransferase, gene kdsB (YPDSF_2295), UniProt A4TN08, EC 2.7.7.38
  3-deoxy-alpha-D-manno-oct-2-ulosonate + CTP = CMP-3-deoxy-beta-D-manno-octulosonate + diphosphate [RHEA:23448]
  Location: Cytoplasm
  Evidence for the pathway: by sequence model
